Automatic matches of the figure's words to Homo sapiens gene names (unchecked): KAT5

Caption: Schematic model of mitochondrial H2O2 activation of cPLA2-sphingomyelinase pathway as an adaptive response to provide myelin derived fatty acids as a substrate for ketone body generation: The cPLA2-sphingomyelinase pathway is proposed as a mechanistic pathway that links an early event, mitochondrial dysfunction and H2O2, in the prodromal/preclinical phase of Alzheimer's with later stage development of pathology, white matter degeneration. Our findings demonstrate that an age dependent deficit in mitochondrial respiration and a concomitant rise in oxidative stress activate an adaptive cPLA2-sphingomyelinase pathway to provide myelin derived fatty acids as a substrate for ketone body generation to fuel an energetically compromised brain.
Paper: White Matter Lipids as a Ketogenic Fuel Supply in Aging Female Brain: Implications for Alzheimer's Disease. Lauren P. Klosinski, et al. EBioMedicine. 2015 Dec;2(12):1888-1904. PMC4703712, F12
Pathway figure: White Matter Lipids as a Ketogenic Fuel Supply in Aging Female Brain: Implications for Alzheimer's Disease
